ferrous histidinate
Rattus norvegicus, Comparative Toxicogenomics Database, MeSH C057179

Ferrous histidinate results in decreased expression of mRNA:
- Alpl, Runx2 (PMID 20020468)
